Organism: Homo sapiens
Source: PhosphoSitePlus regulatory sites

Modified sites with a known effect (12):
- T134 phosphorylation: AISIDRYtAVAMPML | domain 7tm_1 | function: receptor desensitization, induced | note: PKC mediated receptor desensitization | PMID 23082996
- K221 ubiquitylation: IVLRRRRkRVNTKRS | domain 7tm_1 | function: protein degradation | PMID 32572597
- T225 phosphorylation: RRRKRVNtKRSSRAF | domain 7tm_1 | function: receptor desensitization, induced; receptor recycling, induced | note: PKC mediated receptor desensitization and internalization | PMID 23082996
- K226 ubiquitylation: RRKRVNTkRSSRAFR | domain 7tm_1 | function: protein degradation | PMID 32572597
- S228 phosphorylation: KRVNTKRsSRAFRAH | domain 7tm_1 | function: receptor desensitization, induced | PMID 17869243
- S229 phosphorylation: RVNTKRSsRAFRAHL | domain 7tm_1 | function: receptor desensitization, induced | PMID 17869243
- K241 ubiquitylation: AHLRAPLkGNCTHPE | domain 7tm_1 | function: protein degradation | PMID 32572597
- K251 ubiquitylation: CTHPEDMkLCTVIMK | domain 7tm_1 | function: protein degradation | PMID 32572597
- K258 ubiquitylation: KLCTVIMkSNGSFPV | domain 7tm_1 | function: protein degradation | PMID 32572597
- S321 phosphorylation: GLHSTPDsPAKPEKN | domain 7tm_1 | function: receptor internalization, induced; receptor desensitization, inhibited | process: signaling pathway regulation | note: decreased inhibition of the cAMP pathway | PMID 24391960
- S325 phosphorylation: PNGKTRTsLKTMSRR | domain 7tm_1 | function: receptor desensitization, induced | note: PKC mediated receptor desensitization | PMID 23082996
- S354 phosphorylation: PNGKTRTsLKTMSRR | domain 7tm_1 | function: molecular association, regulation; intracellular localization; activity, inhibited | protein binding: FLNA (disrupted) | note: inhibits D2 receptor clustering on the cell surface | PMID 10692483

Protein: DRD2 (dopamine receptor D2)
Protein type: GPCR, family 1; Membrane protein, integral; Membrane protein, multi-pass; Receptor, GPCR
UniProt: P14416
